Automatic matches of the figure's words to Homo sapiens gene names (unchecked): MAP2K1, MAP2K2, MAPK3, MAPK1, RARA, STRA8, RAB40B, RARB, RARG, RXRA, RXRB, RXRG

Caption: In general, RA canonically binds to nuclear RARs to control the transcriptional expression of RA target genes. Based on our results, we propose a novel concept that RA signaling also functions via an alternate signal transduction cascade in the cytoplasm, independent of the canonical pathway mediated by nuclear RARs, to control meiosis. In isolated XX and XY germ cells, external RA noncanonically stimulates the ERK1/2 signal transduction pathway in the cytoplasm. The phosphorylated ERK1/2 moves to the nucleus and contributes to Stra8 expression to stimulate meiotic initiation. Although the details of the molecular features of this proposed alternate RA-stimulated ERK1/2 pathway remain unclear, it is possible that crosstalk between the canonical and noncanonical activities of RA impact the transcriptional regulation of Stra8 to induce entry into meiosis.
Paper: Retinoic acid-stimulated ERK1/2 pathway regulates meiotic initiation in cultured fetal germ cells. Sung-Min Kim, et al. PLoS One. 2019;14(11):e0224628. PMC6827903, F7
Pathway figure: Retinoic acid-stimulated ERK1/2 pathway regulates meiotic initiation in cultured fetal germ cells
